SHQ1: pathway-derived functional interactions
Reactome functional interaction network. Organism: Homo sapiens.

- SHQ1 is functionally linked, without direction, to [same complex, shared input] DKC1.